HIGD2A: pathway-derived functional interactions
Reactome functional interaction network. Organism: Homo sapiens.

HIGD2A acts on [activation] CMC1, COA1, COA3, COX14, COX4I1, COX4I2, COX5A, COX6A1, COX6A2, COX6B1, COX6B2, COX6C, COX7A1, COX7A2, COX7A2L, COX7B, COX7C, COX8A, COX8C, MT-CO1, MT-CO2, MT-CO3, NDUFA4, SMIM20, SURF1.
HIGD2A is acted on by [expression control] MYC.
HIGD2A is functionally linked, without direction, to [same reaction] HIGD1A, RAB5IF.